# GVINP1
Organism: Homo sapiens
Identifier: Q7Z2Y8
Protein name: Interferon-induced very large GTPase 1

Regulation collected from pathway and interaction resources:
1. FOXP3 (Forkhead box protein P3) regulates transcription of GVINP1 [HTRIdb; PMID 20554955]

Intercellular roles and location: intracellular